Organism: Saccharomyces cerevisiae S288C
Specific function: Stabilizes the HMG-CoA reductase HMG2 by preventing its HRD1-dependent degradation. Binds directly to the sterol-sensing domain (SSD)-containing transmembrane region of HMG2, promoting its folding to protect it from degradation.
Domains: INSIG (PF07281)

Associated metabolites:
HMG-CoA

Gene Ontology:
Biological process: sterol biosynthetic process
Cellular component: endoplasmic reticulum membrane; endoplasmic reticulum; integral to membrane
Molecular function: unfolded protein binding

References:
PMID 9169873, PMID 24374639, PMID 14562106, PMID 16847258, PMID 17330950, PMID 18407956, PMID 19779198, PMID 17322287, PMID 14562095, PMID 8686380, PMID 16270032

Protein: Protein NSG2 (gene NSG2, UniProt P53898, HMDBP13623); also called INSIG homolog 2